# long-chain-fatty acyl-CoA:alpha,alpha-trehalose 2-acyltransferase
KEGG reaction R12287

## Equation
Long-chain acyl-CoA + alpha,alpha-Trehalose <=> 2-(Long-chain-fatty acyl)-trehalose + CoA

## Compounds
  CoA (C00010, C21H36N7O16P3S)
  alpha,alpha-Trehalose (C01083, C12H22O11)
  Long-chain acyl-CoA (C02843, C23H38N7O17P3S(CH2)2n)
  2-(Long-chain-fatty acyl)-trehalose (C22061)

## Substrate-product pairs
  CoA / Long-chain acyl-CoA (RC00004)
  alpha,alpha-Trehalose / 2-(Long-chain-fatty acyl)-trehalose (RC00055)

## Enzymes
  long-chain-acyl-CoA---trehalose acyltransferase (EC 2.3.1.279)

## Orthologs
  mycolipenoyl-CoA---2-(long-chain-fatty acyl)-trehalose mycolipenoyltransferase / long-chain-acyl-CoA---trehalose acyltransferase (papA3, K23156)

## Cross-references
  RHEA: 58047
